SynGO synapse annotation of Dcx
GO-CAM causal activity model. Organism: Rattus norvegicus.
Rationale: immunogold labeling for DCX and GABA or VGLUT1 in rat dentate gyrus showed DCX at presynaptic terminals (Fig. 2d, 3a/d/f, 4c/e/f, 5a/b/c) and at postsynaptic sites (Fig. 3a/b/e, 5c).. Experimental description: M&M: "21-day-old (Wistar, n=4; GAERS, n=3), 100-150 g and 3-month-old (Wistar, n=5; GAERS, n=5), 250-300 g male Wistar rats and GAERS were used in the study." antibody: anti-DCX antibody (Abcam, Cat #: ab18723, 1:200 in TBST pH 7.6)
Gene products: Dcx

Annotated activities:
1. activity of Dcx [electron microscopy, immunodetection assay: PMID 33978223]
   occurs in: presynapse (part of GABA-ergic synapse (part of hippocampal formation)) [PMID 33978223]
2. activity of Dcx [electron microscopy, immunodetection assay: PMID 33978223]
   occurs in: presynapse (part of glutamatergic synapse (part of hippocampal formation)) [PMID 33978223]